DSBD-MONOMER (cpd29206) in ModelSEED biochemistry

Consumed in:
- DSBD-MONOMER + DSBGOXI-MONOMER <=> DSBDOXI-MONOMER + DSBG-MONOMER (rxn27837)
- DSBCOX-MONOMER + DSBD-MONOMER <=> DSBC-MONOMER + DSBDOXI-MONOMER (rxn27838)